# Rosmarinate
KEGG compound C01850
Also called: Rosmarinic acid

Properties
* Formula: C18H16O8
* Exact mass: 360.0845
* Mol weight: 360.31

Reactions
* Caffeoyl-CoA + (R)-3-(3,4-Dihydroxyphenyl)lactate <=> CoA + Rosmarinate (R03374, EC 2.3.1.140)

Pathways
* Tyrosine metabolism (map00350)
* Metabolic pathways (map01100)

Cross-references
* CAS: 20283-92-5 537-15-5
* PubChem: 4967
* ChEBI: 50371
* KNApSAcK: C00002770
* PDB-CCD: ROA[PDBj]
* J-GLOBAL: J15.542J
